Organism: Homo sapiens
Category: Metabolic

## Compounds and other labels in the diagram
Pyrophosphate

Pathway: Pyrophosphate Drug Metabolism Pathway (PW147034)